CDK2: innate immunity interactions
Curated in InnateDB. Organism: Homo sapiens.

AHCY interacts with CDK2 (physical association). coimmunoprecipitation, embryonic stem cell line, PMID 21319273; affinity chromatography technology, PMID 21319273
ATP5A1 interacts with CDK2 (physical association). coimmunoprecipitation, embryonic stem cell line, PMID 21319273; affinity chromatography technology, PMID 21319273
ATP5D interacts with CDK2 (physical association). coimmunoprecipitation, embryonic stem cell line, PMID 21319273; affinity chromatography technology, PMID 21319273
ATP5F1 interacts with CDK2 (physical association). coimmunoprecipitation, embryonic stem cell line, PMID 21319273; affinity chromatography technology, PMID 21319273
ATP5L interacts with CDK2 (physical association). coimmunoprecipitation, embryonic stem cell line, PMID 21319273; affinity chromatography technology, PMID 21319273
ATP5O interacts with CDK2 (physical association). coimmunoprecipitation, embryonic stem cell line, PMID 21319273; affinity chromatography technology, PMID 21319273
CDK2 interacts with ACO2 (physical association). coimmunoprecipitation, embryonic stem cell line, PMID 21319273
CDK2 interacts with ATP5B (physical association). coimmunoprecipitation, embryonic stem cell line, PMID 21319273; affinity chromatography technology, PMID 21319273
CDK2 interacts with BZW1 (physical association). coimmunoprecipitation, embryonic stem cell line, PMID 21319273; affinity chromatography technology, PMID 21319273
CDK2 interacts with CALR (physical association). coimmunoprecipitation, embryonic stem cell line, PMID 21319273; affinity chromatography technology, PMID 21319273
CDK2 interacts with CASP3 (physical association). coimmunoprecipitation, embryonic stem cell line, PMID 21319273; affinity chromatography technology, PMID 21319273
CDK2 interacts with CUL1 (physical association). coimmunoprecipitation, kidney cell line, PMID 9736735; affinity chromatography technology, PMID 9636170; affinity chromatography technology, PMID 21145461
CDK2 interacts with EGR1 (physical association; CDK2 dna). chromatin immunoprecipitation assay, prostate cancer cell line, PMID 19032775
CDK2 interacts with HADHB (physical association). coimmunoprecipitation, embryonic stem cell line, PMID 21319273; affinity chromatography technology, PMID 21319273
CDK2 interacts with HMGB2 (physical association). coimmunoprecipitation, embryonic stem cell line, PMID 21319273; affinity chromatography technology, PMID 21319273
CDK2 interacts with MDH2 (physical association). coimmunoprecipitation, embryonic stem cell line, PMID 21319273; affinity chromatography technology, PMID 21319273
CDK2 interacts with MRPL43 (physical association). coimmunoprecipitation, embryonic stem cell line, PMID 21319273
CDK2 interacts with OAT (physical association). coimmunoprecipitation, embryonic stem cell line, PMID 21319273; affinity chromatography technology, PMID 21319273
CDK2 interacts with PUF60 (physical association). coimmunoprecipitation, embryonic stem cell line, PMID 21319273; affinity chromatography technology, PMID 21319273
CDK2 interacts with SFPQ (physical association). coimmunoprecipitation, embryonic stem cell line, PMID 21319273; affinity chromatography technology, PMID 21319273
CDK2 interacts with SKP2 (physical association). coimmunoprecipitation, kidney cell line, PMID 15355997; affinity chromatography technology, PMID 9858587; affinity chromatography technology, PMID 19686743; affinity chromatography technology, PMID 18604603; affinity chromatography technology, PMID 9636170; affinity chromatography technology, PMID 20160477; affinity chromatography technology, PMID 7553852; affinity chromatography technology, PMID 19270695; affinity chromatography technology, PMID 22770219; affinity chromatography technology, PMID 23602568; affinity chromatography technology, PMID 23455922
CDK2 interacts with SMC1A (physical association). coimmunoprecipitation, embryonic stem cell line, PMID 21319273; affinity chromatography technology, PMID 21319273
CDK2 interacts with SMC3 (physical association). coimmunoprecipitation, embryonic stem cell line, PMID 21319273; affinity chromatography technology, PMID 21319273
CDK2 interacts with SMC4 (physical association). coimmunoprecipitation, embryonic stem cell line, PMID 21319273; affinity chromatography technology, PMID 21319273
CDK2 interacts with SUB1 (physical association). coimmunoprecipitation, embryonic stem cell line, PMID 21319273; affinity chromatography technology, PMID 21319273
CDK2 interacts with TOP1 (physical association). coimmunoprecipitation, embryonic stem cell line, PMID 21319273; affinity chromatography technology, PMID 21319273
CDK2 interacts with TPT1 (physical association). coimmunoprecipitation, embryonic stem cell line, PMID 21319273; affinity chromatography technology, PMID 21319273
CDK2 interacts with TRIM28 (physical association). coimmunoprecipitation, embryonic stem cell line, PMID 21319273; affinity chromatography technology, PMID 21319273
CDK2 interacts with TUFM (physical association). coimmunoprecipitation, embryonic stem cell line, PMID 21319273; affinity chromatography technology, PMID 21319273
CDK2 interacts with UBA1 (physical association). coimmunoprecipitation, embryonic stem cell line, PMID 21319273; affinity chromatography technology, PMID 21319273
CDK2 interacts with VDAC1 (physical association). coimmunoprecipitation, embryonic stem cell line, PMID 21319273; affinity chromatography technology, PMID 21319273
CDK2 interacts with VDAC2 (physical association). coimmunoprecipitation, embryonic stem cell line, PMID 21319273; affinity chromatography technology, PMID 21319273
CDKN1A interacts with CDK2 (physical association). anti bait coimmunoprecipitation, PMID 16765349; anti bait coimmunoprecipitation, PMID 16962592; coimmunoprecipitation, keratinocyte, keratinocyte cell line, PMID 9736735; affinity chromatography technology, PMID 15647383; affinity chromatography technology, PMID 15557281; affinity chromatography technology, PMID 20102411; anti bait coimmunoprecipitation, fibroblast, lung fibroblast cell line, PMID 20839231; affinity chromatography technology, PMID 12839982; affinity chromatography technology, PMID 10878006; affinity chromatography technology, PMID 9858587; affinity chromatography technology, PMID 20587660; affinity chromatography technology, PMID 12417722; affinity chromatography technology, PMID 12383116; affinity chromatography technology, PMID 9464540; affinity chromatography technology, PMID 9632134; affinity chromatography technology, PMID 12800980; affinity chromatography technology, PMID 12949733; affinity chromatography technology, PMID 13678583; affinity chromatography technology, PMID 10874474; affinity chromatography technology, PMID 11477082; affinity chromatography technology, PMID 9658399; affinity chromatography technology, PMID 18850315; affinity chromatography technology, PMID 9380407; affinity chromatography technology, PMID 9218599; affinity chromatography technology, PMID 10918595; affinity chromatography technology, PMID 11302688; affinity chromatography technology, PMID 9472014; affinity chromatography technology, PMID 16765349; affinity chromatography technology, PMID 8641969; affinity chromatography technology, PMID 9660939; affinity chromatography technology, PMID 10022118; proximity ligation assay, PMID 25241761; affinity chromatography technology, PMID 9546435; affinity chromatography technology, PMID 8622677; affinity chromatography technology, PMID 23602568; affinity chromatography technology, PMID 23455922; affinity chromatography technology, PMID 23443559; anti bait coimmunoprecipitation, PMID 24358021; two hybrid, PMID 8242751
CDKN1A interacts with CDK2 (physical association; CDKN1A dna). anti bait coimmunoprecipitation, PMID 16765349; anti bait coimmunoprecipitation, PMID 16962592; coimmunoprecipitation, keratinocyte, keratinocyte cell line, PMID 9736735; affinity chromatography technology, PMID 15647383; affinity chromatography technology, PMID 15557281; affinity chromatography technology, PMID 20102411; anti bait coimmunoprecipitation, fibroblast, lung fibroblast cell line, PMID 20839231; affinity chromatography technology, PMID 12839982; affinity chromatography technology, PMID 10878006; affinity chromatography technology, PMID 9858587; affinity chromatography technology, PMID 20587660; affinity chromatography technology, PMID 12417722; affinity chromatography technology, PMID 12383116; affinity chromatography technology, PMID 9464540; affinity chromatography technology, PMID 9632134; affinity chromatography technology, PMID 12800980; affinity chromatography technology, PMID 12949733; affinity chromatography technology, PMID 13678583; affinity chromatography technology, PMID 10874474; affinity chromatography technology, PMID 11477082; affinity chromatography technology, PMID 9658399; affinity chromatography technology, PMID 18850315; affinity chromatography technology, PMID 9380407; affinity chromatography technology, PMID 9218599; affinity chromatography technology, PMID 10918595; affinity chromatography technology, PMID 11302688; affinity chromatography technology, PMID 9472014; affinity chromatography technology, PMID 16765349; affinity chromatography technology, PMID 8641969; affinity chromatography technology, PMID 9660939; affinity chromatography technology, PMID 10022118; proximity ligation assay, PMID 25241761; affinity chromatography technology, PMID 9546435; affinity chromatography technology, PMID 8622677; affinity chromatography technology, PMID 23602568; affinity chromatography technology, PMID 23455922; affinity chromatography technology, PMID 23443559; anti bait coimmunoprecipitation, PMID 24358021; two hybrid, PMID 8242751
CDKN1B interacts with CDK2 (physical association). anti bait coimmunoprecipitation, PMID 17053782; coimmunoprecipitation, keratinocyte, keratinocyte cell line, PMID 9736735; coimmunoprecipitation, kidney cell line, PMID 15355997; affinity chromatography technology, PMID 15647383; affinity chromatography technology, PMID 15557281; affinity chromatography technology, PMID 12972555; affinity chromatography technology, PMID 15619620; affinity chromatography technology, PMID 12529437; affinity chromatography technology, PMID 12417722; affinity chromatography technology, PMID 15355997; affinity chromatography technology, PMID 18285702; affinity chromatography technology, PMID 11940657; affinity chromatography technology, PMID 19631451; affinity chromatography technology, PMID 16782892; affinity chromatography technology, PMID 9658399; affinity chromatography technology, PMID 9218599; affinity chromatography technology, PMID 10198259; affinity chromatography technology, PMID 8978686; affinity chromatography technology, PMID 12800980; affinity chromatography technology, PMID 9632134; affinity chromatography technology, PMID 10585280; affinity chromatography technology, PMID 18615582; affinity chromatography technology, PMID 18850315; affinity chromatography technology, PMID 9311993; affinity chromatography technology, PMID 9380407; affinity chromatography technology, PMID 17053782; affinity chromatography technology, PMID 9660939; affinity chromatography technology, PMID 17254967; affinity chromatography technology, PMID 16326706; proximity ligation assay, PMID 25241761; affinity chromatography technology, PMID 23602568; affinity chromatography technology, PMID 23455922; anti bait coimmunoprecipitation, PMID 24358021
CTNNB1 physically interacts with CDK2 (physical interaction). gst pull down, kidney cell line, PMID 14985333; pull down, PMID 14985333
CYCS interacts with CDK2 (physical association). coimmunoprecipitation, embryonic stem cell line, PMID 21319273; affinity chromatography technology, PMID 21319273
FOXM1 interacts with CDK2 (physical association). anti bait coimmunoprecipitation, epithelial cell, osteosarcoma cell line, PMID 15024056; affinity chromatography technology, PMID 15024056
FUBP1 interacts with CDK2 (physical association). coimmunoprecipitation, embryonic stem cell line, PMID 21319273; affinity chromatography technology, PMID 21319273
GOT2 interacts with CDK2 (physical association). coimmunoprecipitation, embryonic stem cell line, PMID 21319273; affinity chromatography technology, PMID 21319273
HADHA interacts with CDK2 (physical association). coimmunoprecipitation, embryonic stem cell line, PMID 21319273; affinity chromatography technology, PMID 21319273
HMGA1 interacts with CDK2 (physical association). coimmunoprecipitation, embryonic stem cell line, PMID 21319273; affinity chromatography technology, PMID 21319273
HMGB1 interacts with CDK2 (physical association). coimmunoprecipitation, embryonic stem cell line, PMID 21319273; affinity chromatography technology, PMID 21319273
HSPD1 interacts with CDK2 (physical association). coimmunoprecipitation, embryonic stem cell line, PMID 21319273; affinity chromatography technology, PMID 21319273
IKBKG interacts with CDK2 (physical association). affinity chromatography technology, PMID 20098747; protein array, PMID 20098747; pull down, epithelial cell, embryonic kidney cell line, PMID 20098747; anti tag coimmunoprecipitation, epithelial cell, embryonic kidney cell line, PMID 20098747
LMNA interacts with CDK2 (physical association). coimmunoprecipitation, embryonic stem cell line, PMID 21319273; affinity chromatography technology, PMID 21319273
MATR3 interacts with CDK2 (physical association). coimmunoprecipitation, embryonic stem cell line, PMID 21319273; affinity chromatography technology, PMID 21319273
MSH2 interacts with CDK2 (physical association). coimmunoprecipitation, embryonic stem cell line, PMID 21319273; affinity chromatography technology, PMID 21319273
MT-CO2 interacts with CDK2 (physical association). coimmunoprecipitation, embryonic stem cell line, PMID 21319273; affinity chromatography technology, PMID 21319273
PARP1 interacts with CDK2 (physical association). coimmunoprecipitation, embryonic stem cell line, PMID 21319273; affinity chromatography technology, PMID 21319273
PRKDC interacts with CDK2 (physical association). coimmunoprecipitation, embryonic stem cell line, PMID 21319273; affinity chromatography technology, PMID 21319273
PRMT1 interacts with CDK2 (physical association). coimmunoprecipitation, embryonic stem cell line, PMID 21319273; affinity chromatography technology, PMID 21319273
Phosphorylation of CDKN1B by CDK2 (phosphorylation reaction; CDK2 as enzyme, CDKN1B as enzyme target). in-gel kinase assay, kidney cell line, PMID 12042314
SAP18 interacts with CDK2 (physical association). coimmunoprecipitation, embryonic stem cell line, PMID 21319273; affinity chromatography technology, PMID 21319273
SLC25A3 interacts with CDK2 (physical association). coimmunoprecipitation, embryonic stem cell line, PMID 21319273; affinity chromatography technology, PMID 21319273
SLC25A4 interacts with CDK2 (physical association). coimmunoprecipitation, embryonic stem cell line, PMID 21319273; affinity chromatography technology, PMID 21319273
SMARCA5 interacts with CDK2 (physical association). coimmunoprecipitation, embryonic stem cell line, PMID 21319273; affinity chromatography technology, PMID 21319273
SUPT16H interacts with CDK2 (physical association). coimmunoprecipitation, embryonic stem cell line, PMID 21319273; affinity chromatography technology, PMID 21319273
XRCC5 interacts with CDK2 (physical association). coimmunoprecipitation, embryonic stem cell line, PMID 21319273; affinity chromatography technology, PMID 21319273